L-isoleucine degradation II (MetaCyc pathway)

3 reactions in ModelSEED biochemistry, ordered through shared intermediates.

1. 2-Oxoglutarate + L-Isoleucine <=> L-Glutamate + 3MOP
  L-Isoleucine:2-oxoglutarate aminotransferase, rxn01575; EC 2.6.1.42
2. H+ + 3MOP => CO2 + 2-Methylbutanal
  (3S)-3-Methyl-2-oxopentanoate carboxy-lyase, rxn02748; EC 4.1.1.72; dG'0 -4.1 +/- 1.0 kcal/mol (Group contribution)
3. NAD + 2-methyl-n-butanol <=> NADH + H+ + 2-Methylbutanal
  RXN-7694.c, rxn24383; EC 1.1.1.1; dG'0 6.9 +/- 0.3 kcal/mol (eQuilibrator)

Classes: L-isoleucine Degradation; Proteinogenic Amino Acid Degradation; Amino Acid Degradation; Degradation/Utilization/Assimilation